Pathway figure: JAK-STAT signaling pathway
Paper: JAK inhibitors in dermatology: the promise of a new drug class. William Damsky, et al. J Am Acad Dermatol. 2017 Apr;76(4):736-744. PMC6035868, F1
Candidate Homo sapiens genes, from OCR of the figure and alias matching: STAT5B, STAT1, STAT3, STAT6, STAT5A, JAK3, STAT2, TYK2, STAT4, JAK2, JAK1

Caption: JAK-STAT signaling pathway. JAK inhibitors antagonize JAK protein function and prevent activation of the pathway.
